Candidate Drosophila melanogaster genes, from OCR of the figure and alias matching: Rac1, hep, bsk, kay, Jra, rpr, hid, Diap1, Dronc, Drice, Dcp-1, DCP1

Caption: In the Drosophila developing imaginal tissues, 3 major classes of signaling molecules mediate Apoptosis induced Proliferation (AiP). Previous reports have depicted that Drosophila p53 (Dp53) and the JNK signaling pathways form a positive amplification loop with the apoptotic machinery to induce apoptosis and AiP. The blue solid lines and arrows delineate this pathway. In the study by Clavier et al published in this tissue, the authors identified that downstream of Rb, specific JNK pathway adaptors can be used in distinct combinations to generate distinct cellular outcome. The black solid arrows indicate the JNK pathway that leads to apoptosis, and the red solid arrows show the JNK pathway that mediates AiP.
Paper: Rb-mediated apoptosis or proliferation: It's up to JNK. Bertrand Mollereau, et al. Cell Cycle. 2016;15(1):11-12. PMC4825755, F1
Pathway figure: In the Drosophila developing imaginal tissues, 3 major classes of signaling molecules mediate Apoptosis induced Proliferation (AiP)
